A compound

Properties:
- Formula: C8H8O3
- Exact mass: 152.0473
- Mol weight: 152.15

Reactions:
- this compound + Reduced acceptor + Oxygen <=> 4-Hydroxybenzoate + Formaldehyde + Acceptor + H2O (R01306, EC 1.14.99.15)

Pathways:
- Benzoate degradation (map00362)
- Microbial metabolism in diverse environments (map01120)
- Degradation of aromatic compounds (map01220)

The compound described above: 4-Methoxybenzoate
KEGG compound C02519
Also called: 4-Methoxybenzoic acid; 4-Anisic acid

Cross-references:
- CAS: 100-09-4
- PubChem: 5529
- KNApSAcK: C00029536 C00041076
- PDB-CCD: ANN[PDBj]
- NIKKAJI: J3.229H
